Relations of Homo sapiens ITPA in HumanCyc, through Pathway Commons
The pairs below are inferred automatically from reactions and complexes. Any citations are for those, not for the pair itself.

ITPA catalyses a step that follows the step catalysed by NME1 [PMID 7050910, 8626464, 9924799, 10727395, 11278832, 12606760 and 3 more]; NME2 [PMID 7050910, 8626464, 9924799, 10727395, 11278832, 12606760 and 3 more]; NME2P1; NME3 [PMID 7050910, 10727395, 11278832]; NME4; NME5; NME6 [PMID 7050910, 10727395, 11278832]; NME7.
ITPA controls consumption of nucleoside 5'-triphoshate.
ITPA controls production of mononucleotide.